Pathway figure: Redox regulation of the Nrf2–ARE pathway
Paper: Reactive oxygen species (ROS) homeostasis and redox regulation in cellular signaling. Paul D. Ray, et al. Cell Signal. ;24(5):981-990. PMC3454471, F5
Text mining of the figure suggests these Homo sapiens genes: KEAP1, CUL3, BACH1, MAF

Caption: Redox regulation of the Nrf2–ARE pathway. ROS oxidation of cysteines (Cys-151, -273 and -288) in the mouse Kelch-like ECH-associated protein-1 (Keap1) results in the release of Nrf2 from the Keap1/cullin-3 E3-ubiquitin ligase (Cul3) complex, preventing Nrf2 degradation. Nrf2 subsequently undergoes nuclear translocation. In the nucleus, a heterodimer of Nrf2 and small Maf members (Maf-F, Maf-G, and Maf-K) binds the antioxidant-responsive element (ARE); oxidation of a b-zip transcriptional repressor of ARE, the human BTB and CNC homolog 1 (Bach1) at Cys-557 and -574 results in cytoplasmic translocation of Bach1, both leading to activation of the ARE.
